Data on one enzyme class from the literature (BRENDA) (part 3 of 15)
Reaction: hydrolysis of proteins in presence of ATP

Substrates and products:
- Lon can efficiently and selectively degrade tmRNA-tagged proteins. The larger, 27 amino acids long, tmRNA tag contains multiple discrete signalling motifs for efficient recognition and rapid degradation by Lon. Lon-mediated degradation process absolutely depends on the presence of ATP, and tmRNA-tagged reporter protein degradation is dependent on the presence of full-length tmRNA tag; Mycoplasma pneumoniae [Ge 2009]
- Lon efficiency in proteolysis can vary according to the status of its targets; Homo sapiens [Pinti 2016]
- Lon possesses an intrinsic ATPase activity that is stimulated by protein and certain peptide substrates. The ATPase reaction catalyzed by Lon in the presence and absence of peptide substrate that stimulates the enzyme's ATPase activity is irreversible. The half-site ATPase reactivity of Lon can be used to account for the kinetic mechanism of the ATP-dependent peptidase activity of the enzyme; Escherichia coli [Thomas 2010]
- Lon protease has three activities: intrinsic ATPase, substrate-stimulated ATPase, and ATP-dependent proteolysis. Lon preferentially degrades damaged or misfolded proteins at its proteolytic site while the ATP is bound and hydrolyzed into ADP and phosphate at its ATPase site; Homo sapiens, Escherichia coli [Fishovitz 2017]
- LonB protease showed ATPase and protease activities. The enzyme has DNA-binding capacity in vitro; Natrialba magadii, Natrialba magadii ATCC 43099, Natrialba magadii NBRC 102185, Natrialba magadii DSM 3394, Natrialba magadii NCIMB 2190, Natrialba magadii JCM 8861, Natrialba magadii CIP 104546, Natrialba magadii MS3 [Gimenez 2015]
- LonB protease shows ATPase and protease activities; Archaeoglobus fulgidus, Thermococcus onnurineus, Haloferax volcanii, Haloferax volcanii NCIMB 2012, Archaeoglobus fulgidus NBRC 100126, Archaeoglobus fulgidus ATCC 49558, Haloferax volcanii JCM 8879, Archaeoglobus fulgidus VC-16, Haloferax volcanii DS2, Haloferax volcanii DSM 3757, Archaeoglobus fulgidus JCM 9628, Haloferax volcanii ATCC 29605, Haloferax volcanii NBRC 14742, Haloferax volcanii VKM B-1768 [Gimenez 2015]
- LonB protease shows ATPase and protease activities. Membrane-bound ATP-dependent Lon protease from Thermococcus kodakaraensis shows ATP-independent activity on unfolded substrates and ATP-dependent activity on folded proteins; Thermococcus kodakarensis [Gimenez 2015]
- N-terminally truncated enzyme ClpXP can easily degrade a deeply 31-knotted and 52-knotted proteins. The degradation depends critically on the location of the degradation tag and the local stability near the tag; Escherichia coli [Sivertsson 2019]
- No substrates are benzyloxycarbonyl-Ala-Arg-Arg-methoxynaphthylamide, native or denatured ribonuclease, native or denatured lysozyme, native immunoglobulin G; Escherichia coli [Waxman 1986]
- No substrates are glutaryl-Phe-7-amino-4-methylcoumarin, Ala-Ala-Phe-methoxynaphthylamide, Gly-Phe-methoxynaphthylamide, Asp-methoxynaphthylamide, Leu-methoxynaphthylamide, Arg-methoxynaphthylamide, Ala-methoxynaphthylamide, Tyr-methoxynaphthylamide, Lys-methoxynaphthylamide, methoxyglutaryl-Ala-Ala-Phe-methoxynaphthylamide, methoxysuccinyl-Ala-Ala-Phe-methoxynaphthylamide, benzyloxycarbonyl-Ala-Pro-methoxynaphthylamide, benzoyl-Arg-Gly-Phe-Phe-Leu-methoxynaphthylamide, benzoyl-Arg-Gly-Leu-methoxynaphthylamide, Leu-Gly-Gly-methoxynaphthylamide, Ser-Tyr-methoxynaphthylamide; Escherichia coli [Waxman 1985]
- No substrates are lambda-repressors cI and Cro, lambda replication protein O, E. coli galactose repressor, even after heat denaturation; Escherichia coli [Maurizi 1987]
- No substrates are native albumin; Escherichia coli [Menon 1987c]
- No substrates are native bovine serum albumin, hemoglobin; Escherichia coli [Waxman 1986, Menon 1987c]
- belonging to AAA+ superfamily; Thermococcus kodakarensis [Fukui 2002]
- can bind to a TG-rich DNA promoter element in a sequence-specific manner; Escherichia coli, Escherichia coli Y1089 [Fu 1997]
- cleavage specificity; Escherichia coli [Maurizi 1987]
- compared with hexamers, enzyme dodecamers are much less active in degrading large substrates but equally active in degrading small substrates, whcih represents a a unique gating mechanism that allows the repertoire of enzyme substrates to be tuned by its assembly state; Escherichia coli [Vieux 2013]
- does not process PTS2 protein-containing 3-ketoacyl-coenzyme A thiolase; Homo sapiens [Omi 2008]
- endogenous substrates, which are misfolded or unassembled subunits of electron transport chain complexes, ribosomal proteins and metabolic enzymes; Saccharomyces cerevisiae [Lee 2008]
- enzyme Ec-Lon interacts with DNA. Ec-Lon protease forms complexes with aptamers, obtained from thrombin, whose molecules comprise the duplex domains and G-quadruplex region. The aptamers have low affinities for the enzyme mutant S679A, the Lon protease does not show a strong ability to bind to any individual Gx02quadruplex (15TBA) or duplex aptamer (RE15T), but Lonx02 S679A forms complexes with twox02domain 31TBA, RE31 and ST43 aptamers; Escherichia coli [Spiridonova 2015]
- enzyme recognizes degrons, i.e. degradation tags. Degron tags are also regulatory elements that determine protease activity levels. Different tags fused to the same protein change degradation speeds and energetic efficiencies by 10fold or more. Degron binding to multiple sites in the Lon hexamer differentially stabilizes specific enzyme conformations, including one with high protease and low ATPase activity, and results in positively cooperative degradation; Escherichia coli [Gur 2009]
- enzyme recognizes specific surface determinants or folds, initiates proteolysis at solvent-accessible sites, and generates unfolded polypeptides that are then processively degraded; Saccharomyces cerevisiae [Ondrovicova 2005]
- is a negative regulator of acyl homoserine lactone production; Pseudomonas putida, Pseudomonas putida WCS358 [Bertani 2007]
- isolated proteolytic domain exhibits the peptidase activity; Escherichia coli, Escherichia coli MH-1 [Rasulova 1998]
- lacking the ATPase domain; Infectious bursal disease virus [Birghan 2000]
- lacks 90, 225, or 277 N-terminal residues, practically no proteolytic activity while exhibiting reduced protein binding activity; Mycolicibacterium smegmatis [Rotanova 2006]
- mediates the degradation of misfolded, unassembled or oxidatively damaged polypeptides, not only degrades protein substrates but also binds DNA, specifically binds to single stranded but not to double-stranded DNA oligonucleotides; Mus musculus [Lu 2003]
- mutant enzyme in which active site Ser-679 is replaced by Ala lacks peptidase but retains ATPase activity; Escherichia coli [Goldberg 1994]
- native enzyme hydrolyzes ATP in the absence of a protein substrate; Escherichia coli [Andrianova 2014]
- no phosphorylation of enzyme or substrate during ATP hydrolysis; Escherichia coli [Goldberg 1985]
- participates directly in the metabolism of mitochodrial DNA; Homo sapiens [Botos 2003]
- protease and ATPase activity, bovine serum albumin is no substrate; Saccharomyces cerevisiae [van Dijl 1998]
- proteolytic domain and a a large N-terminal domain, active site has a Ser-Lys catalytic dyad. Proteolytic domain exhibits no detectable activity against protein substrates degraded by full-length lon, but retains a significant fraction of peptidase activity; Escherichia coli [Rotanova 2006]
- proteolytic domain and a large transmembrane domain insertion within the AAA+ module between the Walker motifs A and B; Archaeoglobus fulgidus [Rotanova 2006]
- proteomes of wild-type and a lon-abi conditional mutant are compared by quantitative high-throughput proteomics in order to understand the global impact of the LonB protease on archaeal physiology and to discover its potential protein substrates. Proteins enriched in the lon mutant (soluble and membrane associated polypeptides) represent potential natural substrates of the membrane protease LonB; Haloferax volcanii, Haloferax volcanii H26 [Cerletti 2015]
- recombinant Lon-like-Ms exhibits ATPase activity and cleavage activity toward fluorogenic peptides and casein. The peptidase activity of Lon-like-Ms relies strictly on Mg2+ (or other divalent cations) and ATP; Methanobrevibacter smithii, Methanobrevibacter smithii ATCC 35061 [Pei 2016]
- recombinant LonB protease shows ATPase and protease activities; Thermoplasma acidophilum, Thermoplasma acidophilum JCM 9062, Thermoplasma acidophilum AMRC-C165, Thermoplasma acidophilum ATCC 25905, Thermoplasma acidophilum NBRC 15155 [Gimenez 2015]
- substrate specifiicty, overview. GFP-fusion proteins resist Lon degradation from the N-terminus. Partially degraded substrate fragments accumulate as proteolytic products, which is often observed during degradation in vitro of multi-domain substrates containing very stable interior domains; Escherichia coli [Gur 2012]
- succinyl-Leu-Leu-Val-Tyr-4-methylcoumarin-7-amide is not cleaved; Mycolicibacterium smegmatis [Roudiak 1998]
- the ATPase and the proteolytic domains function independently. Introduction of a mutation into the proteolytic domain does not affect the ability of Lon-1 to hydrolyze ATP. Lon-1 does not degrade Borrelia-SsrA tagged reporter protein in vitro; Borreliella burgdorferi [Coleman 2009]
- the active site prefers hydrophobic substrate sequences; Escherichia coli [Waxman 1986]
- the alpha-domain from Lon binds to the duplex nucleotide sequence 5'-CTGTTAGCGGGC-3' from pET28a plasmid DNA sequence map and protects it from DNase I digestion. The Brevibacillus thermoruber Lon alpha-domain binds with 5'-CTGTTAGCGGGC-3' double-stranded DNA tighter than Lon alpha-domains from Escherichia coli and Bacillus subtilis, whereas the Brevibacillus thermoruber Lon alpha-domain has dramatically lower affinity for double-stranded DNA with 0 and 50% identity to the 5'-CTGTTAGCGGGC-3' binding sequence; Bacillus subtilis, Escherichia coli, Brevibacillus thermoruber, Brevibacillus thermoruber WR-249 [Lin 2009]
- the enzyme is able to undergo autolysis and to bind DNA, analysis of formation of enzyme-DNA complexes; Escherichia coli [Kudzhaev 2017]
- the enzyme selectively degrades unfolded protein substrates in an ATP-independent manner, structural basis of substrate recognition, overview; Meiothermus taiwanensis [Liao 2013]
- three-dimensional modeling of cytochrome c oxidase (CcO)-Lon complex based on the X-ray crystal structures of bovine CcO complex and Escherichia coli Lon protein, interaction analysis, docking study; Mus musculus, Oryctolagus cuniculus [Sepuri 2017]
- wild-type shows considerable ATP-dependent activity when assayed at 70°C; Archaeoglobus fulgidus [Botos 2005]
- with DNA-binding ability; Escherichia coli [Sonezaki 1995]
- with a proteolytic and an ATP-binding site per monomer; Escherichia coli [Fischer 1993]
- yeast lon has a relatively poor ability to unravel proteins and is only able to degrade proteins that have unstable tertiary structure; Saccharomyces cerevisiae [Rotanova 2006]
- Abf2 + H2O -> ? (a yeast mitochondrial protein, homologuous to human mitochondrial TFAM protein. The substrate is protected from degradation when bound to a nucleic acid. Abf2 associates with both types of DNA, dsDNA and ssDNA); Homo sapiens, Saccharomyces cerevisiae, Saccharomyces cerevisiae ATCC 204508 [Kunova 2017]
- Abz-QLRSLNGEWRFAWFPAPEAV[Tyr(3-NO2)]A + H2O -> ? (i.e. F-beta20-Q peptide, a synthetic fluorogenic peptide); Meiothermus taiwanensis [Li 2013]
- Abz-QLRSLNGEWRFAWFPAPEAV[Tyr(3-NO2)]A + H2O -> ? (i.e. F-beta20-Q peptide, the substrate is flanked by a fluorophore (Abz) and quencher (nitrotyrosine) pair); Meiothermus taiwanensis [Liao 2013]
- acyl-CoA oxidase + H2O -> ? (exhibits little, if any, in vitro acyl-CoA oxidase processing activity); Homo sapiens [Omi 2008]
- Ald4 + H2O -> ? (i.e. potassium-activated aldehyde dehydrogenase, displays an oxidation index greater than 1 and accumulates in mitochondria lacking pim1 activity); Saccharomyces cerevisiae [Bayot 2010]
- alpha-casein + H2O -> ?; Escherichia coli, Homo sapiens, Methanobrevibacter smithii, Methanobrevibacter smithii ATCC 35061, Meiothermus taiwanensis [Waxman 1986, Fishovitz 2011, Pei 2016, Su 2016]
- alpha-casein + H2O -> ? (cleavage in an ATP-dependent manner); Pseudomonas protegens, Pseudomonas protegens CHA0 [Takeuchi 2014]
- alpha-casein-fluorescein isothiocyanate + H2O -> ?; Borreliella burgdorferi [Coleman 2009]
- alpha-methyl casein + H2O -> ?; Escherichia coli [Hilliard 1998]
- apoTorA + H2O -> ? (a molybdoenzyme, immature TorA (apoTorA) is degraded in vivo and in vitro by the Lon protease. Enzyme Lon interacts with apoTorA but not with holoTorA. Enzyme Lon and TorD, the specific chaperone of TorA, compete for apoTorA binding, but TorD binding protects apoTorA against degradation); Escherichia coli [Redelberger 2013]
- ATP + H2O -> phosphate + ADP; Escherichia coli, Saccharomyces cerevisiae, Mus musculus, Homo sapiens, Thermococcus kodakarensis, Salmonella enterica subsp. enterica serovar Typhimurium [Waxman 1982, Larimore 1982, Waxman 1985, Kutejova 1993, Goldberg 1994, Starkova 1998, Lu 2003, Fukui 2002, Botos 2003, Frase 2006, Patterson-Ward 2007]
- ATP + H2O -> phosphate + ADP (high-affinity sites hydrolyze ATP very slowly, but support multiple rounds of peptide hydrolysis, while the low-affinity sites hydrolyze ATP quickly. Affinities of sites differ from one another 10fold. Hydrolysis at both the high- and low-affinity sites are necessary for optimal peptide cleavage and the stabilization of the conformational change associated with nucleotide binding); Escherichia coli [Vineyard 2006b]
- ATP + H2O -> phosphate + ADP (oligomeric organization of lon protease and ATP hydrolysis are necessary prerequisites of realization of the processive degradation of a protein substrate); Archaeoglobus fulgidus [Makhovskaya 2007]
- Atp2 + H2O -> ? (i.e. F1F0-ATP synthase subunit beta, displays an oxidation index greater than 1 and accumulates in mitochondria lacking pim1 activity); Saccharomyces cerevisiae [Bayot 2010]
- bacteriophage lambda N protein + H2O -> ?; Escherichia coli [Lee 2008]
- Bacteriophage lambda protein N + H2O -> Hydrolyzed bacteriophage lambda protein N; Escherichia coli [Goldberg 1994]
- Bacteriophage lambda protein N + H2O -> Hydrolyzed bacteriophage lambda protein N (cleavage sites: Ala16-Gln, Ala-Glu, Ala-Lys, Leu-Asn, Leu-Glu, Ser-Lys, Cys-Ser); Escherichia coli [Maurizi 1987]
- beta-casein + H2O -> (not stated); Homo sapiens, Escherichia coli [Ambro 2014, Kudzhaev 2018]
- beta-casein + H2O -> ?; Escherichia coli, Homo sapiens, Saccharomyces cerevisiae, Saccharomyces cerevisiae ATCC 204508 [Andrianova 2014, Kudzhaev 2017, Kudzhaev 2015, Kunova 2017]
- beta-galactosidase + H2O -> ?; Borreliella burgdorferi [Coleman 2009]
- beta-galactosidase fragment 3-93 + H2O -> ? (a 48-residue N-terminal variant and a 33-residue C-terminal variant of beta-galactosidase fragment are degraded very slowly. Lon rapidly degrades a variant containing the 68 N-terminal residues and a variant containing the C-terminal 43 residues of the 3-93 fragment. Residues 49-68, QLRSLNGEWRFAWFPAPEAV play an important role in regocnition by Lon); Escherichia coli [Gur 2008]
- beta-galactosidase-93-titinI27 + H2O -> ?; Escherichia coli [Gur 2012]
- bovine apocytochrome P450scc + H2O -> ?; Saccharomyces cerevisiae [Savel'ev 1998]
- calpain 10 + H2O -> ?; Oryctolagus cuniculus, Oryctolagus cuniculus New Zealand White [Smith 2012]
- casein + H2O -> ?; Escherichia coli, Escherichia coli MH-1, Saccharomyces cerevisiae, Zea mays [Rasulova 1998, van Dijl 1998, Vineyard 2006b, Lee 2008, Mertova 2002]
- casein + H2O -> ? (ATP dependent degradation>); Homo sapiens [Botos 2003]
- casein + H2O -> ? (lon contains three distinct domains, an amino-terminal domain having an undefined function, a central ATPase domain crucial for substrate binding and unfolding, and a C-terminal peptidase domain); Escherichia coli [Choy 2007]
- casein + H2O -> hydrolyzed casein; Escherichia coli, Rattus norvegicus, Bos taurus [Menon 1987b, Modha 1990, Goldberg 1992]
- casein + H2O -> hydrolyzed casein (alpha-casein); Escherichia coli, Saccharomyces cerevisiae, Brevibacillus brevis, Homo sapiens, Myxococcus xanthus, Rattus norvegicus [Waxman 1982, Larimore 1982, Suzuki 1995, Wang 1993, Sonezaki 1994, Goldberg 1994]
- casein + H2O -> hydrolyzed casein (alpha-casein (alpha1-casein)); Saccharomyces cerevisiae [Suzuki 1995]
- casein + H2O -> hydrolyzed casein (beta-casein); Escherichia coli, Brevibacillus brevis, Rattus norvegicus, Saccharomyces cerevisiae, Myxococcus xanthus [Edmunds 1986, Goldberg 1994]
- casein + H2O -> hydrolyzed casein (guanidinated casein); Escherichia coli [Menon 1987a]
- casein + H2O -> hydrolyzed casein (methylated alpha-casein); Escherichia coli [Goldberg 1985, Menon 1987c]
- casein + H2O -> hydrolyzed casein (methylcasein); Escherichia coli, Rattus norvegicus, Brevibacillus brevis, Saccharomyces cerevisiae, Myxococcus xanthus [Larimore 1982, Desautels 1982, Waxman 1985, Goldberg 1985, Maurizi 1987, Menon 1987a, Menon 1987c, Goldberg 1994]
- CcdA + H2O -> ?; Escherichia coli [Lee 2008, Tsilibaris 2006]
- CcdA + H2O -> ? (72-amino acid protein); Escherichia coli [Hilliard 1998]
- CcrM + H2O -> ?; Caulobacter vibrioides [Tsilibaris 2006]
- CNBr-fragments of bovine serum albumin + H2O -> ? (less dependent on ATP hydrolysis); Escherichia coli [Goldberg 1985]
- Cox4-1 + H2O -> ?; Homo sapiens [Lee 2008]
- CspD + H2O -> ? (CspD is a replication inhibitor, which is induced in stationary phase or upon carbon starvation and increases the production of persister cells. CspD is subject to proteolysis by the Lon protease both in vivo and in vitro. Turnover of CspD by Lon is strictly adjusted to the growth rate and growth phase of Escherichia coli, reflecting the necessity to control CspD levels according to the physiological conditions. Truncation or point mutation of CspD does not elevate protein stability); Escherichia coli [Langklotz 2011]
- cytochrome c oxidase subunit IVi1 + H2O -> ? (the phosphorylated IVi1 protein is degraded, while the phosphorylation-resistant S52A mutant protein is not degraded); Mus musculus, Oryctolagus cuniculus [Sepuri 2017]
- cytochrome c oxidase subunit Vb + H2O -> ? (the phosphorylated Vb protein is degraded, while the phosphorylation-resistant S40A mutant protein is not degraded); Mus musculus, Oryctolagus cuniculus [Sepuri 2017]
- Denatured albumin + H2O -> ?; Escherichia coli [Waxman 1982, Goldberg 1994, Goldberg 1992]
- Denatured bovine serum albumin + H2O -> ?; Escherichia coli [Waxman 1982, Waxman 1985, Goldberg 1985, Waxman 1986, Sonezaki 1995, Menon 1987a, Menon 1987c, Goldberg 1994]
- Denatured immunoglobulin G + H2O -> ?; Escherichia coli [Waxman 1986]
- Denatured lambda Cro protein + H2O -> ? (poor substrate, inhibits casein hydrolysis); Escherichia coli [Maurizi 1987]
- DNA -> ? (DNA-binding site of lon is the ATPase domain); Escherichia coli [Kuroda 2006]
- DNA -> ? (mitochondrial lon binds preferentially to single-stranded DNA in a sequence-dependent manner); Homo sapiens [Lee 2006b]
- DNA methyltransferase + H2O -> ? (selectively degrades cell-cycle-regulated DNA methyltransferase thereby regulating methylation of chromosomal DNA and cellular differentiation); Caulobacter vibrioides [Lee 2008]
- DNA-binding protein HUbeta + H2O -> ? (Lon binds to both histone-like proteins HUalpha and HUbeta, but selectively degrades only HUbeta in the presence of ATP. Preferred cleavage site is the A20-A21, followed in preference by L36-K37. Degradation of substrate mutants A20D and A20Q is more slowly. Mechanism follows at least three stages: binding of Lon with the HU protein, hydrolysis of ATP by Lon to provide energy to loosen the binding to the HU protein and to allow an induced-fit conformational change, and specific cleavage of only HUbeta); Escherichia coli [Liao 2010]
- EYLFRHSDNELLHWM + H2O -> ? (degraded at rates within 50% of the F-QLRSLNGEWRFAWFPAPEAV-Q peptide); Escherichia coli [Gur 2008]
- F-QLRSLNGEWRFAWFPAPEAV-Q + H2O -> F-QLRSLNG + EWRFAWFPAPEAV-Q (residues 4968 of betqa-galactosidase flanked by a fluorophore-quencher pair); Escherichia coli [Gur 2008]
- FAKYWQAFRQYPRLQ + H2O -> ? (degraded considerably faster than the F-QLRSLNGEWRFAWFPAPEAV-Q peptide); Escherichia coli [Gur 2008]

Enzyme: EC 3.4.21.53: Endopeptidase La.

References:
[Waxman 1982] Waxman, L.; Goldberg, A.L. Protease La from Escherichia coli hydrolyzes ATP and proteins in a linked fashion (1982), Proc. Natl. Acad. Sci. USA, 79, 4883-4887.
[Larimore 1982] Larimore, F.S.; Waxman, L.; Goldberg, A.L. Studies of the ATP-dependent proteolytic enzyme, protease La, from Escherichia coli (1982), J. Biol. Chem., 257, 4187-4195.
[Desautels 1982] Desautels, M.; Goldberg, A.L. Demonstration of an ATP-dependent, vanadate-sensitive endoprotease in the matrix of rat liver mitochondria (1982), J. Biol. Chem., 257, 11673-11679.
[Waxman 1985] Waxman, L.; Goldberg, A.L. Protease La, the lon gene product, cleaves specific fluorogenic peptides in an ATP-dependent reaction (1985), J. Biol. Chem., 260, 12022-12028.
[Goldberg 1985] Goldberg, A.L.; Waxman, L. The role of ATP hydrolysis in the breakdown of proteins and peptides by protease La from Escherichia coli (1985), J. Biol. Chem., 260, 12029-12034.
[Waxman 1986] Waxman, L.; Goldberg, A.L. Selectivity of intracellular proteolysis: protein substrates activate the ATP-dependent protease (La) (1986), Science, 232, 500-503.
[Sonezaki 1995] Sonezaki, S.; Okita, K.; Oba, T.; Ishii, Y.; Kondo, A.; Kato, Y. Protein substrates and heat shock reduce the DNA-binding ability of Escherichia coli Lon protease (1995), Appl. Microbiol. Biotechnol., 44, 484-488.
[Edmunds 1986] Edmunds, T.; Goldberg, A.L. Role of ATP hydrolysis in the degradation of proteins by protease La from Escherichia coli (1986), J. Cell. Biochem., 32, 187-191.
[Maurizi 1987] Maurizi, M.R. Degradation in vitro of bacteriophage lambda N protein by Lon protease from Escherichia coli (1987), J. Biol. Chem., 262, 2696-2703.
[Menon 1987a] Menon, A.S.; Waxman, L.; Goldberg, A.L. The energy utilized in protein breakdown by the ATP-dependent protease (La) from Escherichia coli (1987), J. Biol. Chem., 262, 722-726.
[Menon 1987b] Menon, A.S.; Goldberg, A.L. Binding of nucleotides to the ATP-dependent protease La from Escherichia coli (1987), J. Biol. Chem., 262, 14921-14928.
[Menon 1987c] Menon, A.S.; Goldberg, A.L. Protein substrates activate the ATP-dependent protease La by promoting nucleotide binding and release of bound ADP (1987), J. Biol. Chem., 262, 14929-14934.
[Modha 1990] Modha, J.; Weiner, D.P.; Cullis, P.M.; Rivett, A.J. Effects of ATP analogues on the activity of the ion proteinase of Escherichia coli (1990), Biochem. Soc. Trans., 18, 589.
[Kutejova 1993] Kutejova, E.; Durcova, G.; Surovkova, E.; Kuzela, S. Yeast mitochondrial ATP-dependent protease: purification and comparison with the homologous rat enzyme and the bacterial ATP-dependent protease La (1993), FEBS Lett., 329, 47-50.
[Suzuki 1995] Suzuki, C.K.; Kutejova, E.; Suda, K. Analysis and purification of ATP-dependent mitochondrial lon protease of Saccharomyces cerevisiae (1995), Methods Enzymol., 260, 486-494.
[Wang 1993] Wang, N.; Gottesman, S.; Willingham, M.C.; Gottesman, M.M.; Maurizi, M.R. A human mitochondrial ATP-dependent protease that is highly homologous to bacterial Lon protease (1993), Proc. Natl. Acad. Sci. USA, 90, 11247-11251.
[Fischer 1993] Fischer, H.; Glockshuber, R. ATP hydrolysis is not stoichiometrically linked with proteolysis in the ATP-dependent protease La from Escherichia coli (1993), J. Biol. Chem., 268, 22502-22507.
[Sonezaki 1994] Sonezaki, S.; Konda, A.; Oba, T.; Ishii, Y.; Kato, Y.; Nakayama, H. Overproduction and purification of Lon protease from Escherichia coli using a maltose-binding protein fusion system (1994), Appl. Microbiol. Biotechnol., 42, 313-318.
[Goldberg 1994] Goldberg, A.L.; Moerschell, R.P.; Chung, C.H.; Maurizi, M.R. ATP-dependent protease La (lon) from Escherichia coli (1994), Methods Enzymol., 244, 350-375.
[Goldberg 1992] Goldberg, A.L. The mechanism and functions of ATP-dependent proteases in bacterial and animal cells (1992), Eur. J. Biochem., 203, 9-23.
[Roudiak 1998] Roudiak, S.G.; Seth, A.; Knipfer, N.; Shrader, T.E. The lon protease from Mycobacterium smegmatis: molecular cloning, sequence analysis, functional expression, and enzymatic characterization (1998), Biochemistry, 37, 377-386.
[Birghan 2000] Birghan, C.; Mundt, E.; Gorbalenya, A.E. A non-canonical lon proteinase lacking the ATPase domain employs the ser-Lys catalytic dyad to exercise broad control over the life cycle of a double-stranded RNA virus (2000), EMBO J., 19, 114-123.
[Starkova 1998] Starkova, N.N.; Koroleva, E.P.; Rumsh, L.D.; Ginodman, L.M.; Rotanova, T.V. Mutations in the proteolytic domain of Escherichia coli protease Lon impair the ATPase activity of the enzyme (1998), FEBS Lett., 422, 218-220.
[Rasulova 1998] Rasulova, F.S.; Dergousova, N.I.; Starkova, N.N.; Melnikov, E.E.; Rumsh, L.D.; Ginodman, L.M.; Rotanova, T.V. The isolated proteolytic domain of Escherichia coli ATP-dependent protease Lon exhibits the peptidase activity (1998), FEBS Lett., 432, 179-181.
[Lu 2003] Lu, B.; Liu, T.; Crosby, J.A.; Thomas-Wohlever, J.; Lee, I.; Suzuki, C.K. The ATP-dependent Lon protease of Mus musculus is a DNA-binding protein that is functionally conserved between yeast and mammals (2003), Gene, 306, 45-55.
[Fukui 2002] Fukui, T.; Eguchi, T.; Atomi, H.; Imanaka, T. A membrane-bound archaeal Lon protease displays ATP-independent proteolytic activity towards unfolded proteins and ATP-dependent activity for folded proteins (2002), J. Bacteriol., 184, 3689-3698.
[Botos 2003] Botos, I.; Melnikov, E.E.; Cherry, S.; Tropea, J.E.; Khalatova, A.G.; Rasulova, F.; Dauter, Z.; Maurizi, M.R.; Rotanova, T.V.; Wlodawer, A.; Gustchina, A. The catalytic domain of E.coli Lon protease has a unique fold and a Ser-Lys dyad in the active site (2003), J. Biol. Chem., 279, 8140-8148.
[Fu 1997] Fu, G.K.; Smith, M.J.; Markovitz, D.M. Bacterial protease Lon is a site-specific DNA-binding protein (1997), J. Biol. Chem., 272, 534-538.
[Savel'ev 1998] Savel'ev, A.S.; Novikova, L.A.; Kovaleva, I.E.; Luzikov, V.N.; Neupert, W.; Langer, T. ATP-dependent proteolysis in mitochondria. m-AAA protease and PIM1 protease exert overlapping substrate specificities and cooperate with the mtHsp70 system (1998), J. Biol. Chem., 273, 20596-20602.
[Hilliard 1998] Hilliard, J.J.; Simon, L.D.; Van Melderen, L.; Maurizi, M.R. PinA inhibits ATP hydrolysis and energy-dependent protein degradation by Lon protease (1998), J. Biol. Chem., 273, 524-527.
[van Dijl 1998] van Dijl, J.M.; Kutejova, E.; Suda, K.; Perecko, D.; Schatz, G.; Suzuki, C.K. The ATPase and protease domains of yeast mitochondrial Lon: roles in proteolysis and respiration-dependent growth (1998), Proc. Natl. Acad. Sci. USA, 95, 10584-10589.
[Ondrovicova 2005] Ondrovicova, G.; Liu, T.; Singh, K.; Tian, B.; Li, H.; Gakh, O.; Perecko, D.; Janata, J.; Granot, Z.; Orly, J.; Kutejova, E.; Suzuki, C.K. Cleavage site selection within a folded substrate by the ATP-dependent Lon protease (2005), J. Biol. Chem., 280, 25103-25110.
[Botos 2005] Botos, I.; Melnikov, E.E.; Cherry, S.; Kozlov, S.; Makhovskaya, O.V.; Tropea, J.E.; Gustchina, A.; Rotanova, T.V.; Wlodawer, A. Atomic-resolution crystal structure of the proteolytic domain of Archaeoglobus fulgidus lon reveals the conformational variability in the active sites of lon proteases (2005), J. Mol. Biol., 351, 144-157.
[Vineyard 2006b] Vineyard, D.; Patterson-Ward, J.; Lee, I. Single-turnover kinetic experiments confirm the existence of high- and low-affinity ATPase sites in Escherichia coli Lon protease (2006), Biochemistry, 45, 4602-4610.
[Frase 2006] Frase, H.; Hudak, J.; Lee, I. Identification of the proteasome inhibitor MG262 as a potent ATP-dependent inhibitor of the Salmonella enterica serovar Typhimurium Lon protease (2006), Biochemistry, 45, 8264-8274.
[Patterson-Ward 2007] Patterson-Ward, J.; Huang, J.; Lee, I. Detection and characterization of two ATP-dependent conformational changes in proteolytically inactive Escherichia coli Lon mutants by stopped flow kinetic techniques (2007), Biochemistry, 46, 13593-13605.
[Lee 2008] Lee, I.; Suzuki, C.K. Functional mechanics of the ATP-dependent Lon protease- lessons from endogenous protein and synthetic peptide substrates (2008), Biochim. Biophys. Acta, 1784, 727-735.
[Kuroda 2006] Kuroda, A. A polyphosphate-lon protease complex in the adaptation of Escherichia coli to amino acid starvation (2006), Biosci. Biotechnol. Biochem., 70, 325-331.
[Bertani 2007] Bertani, I.; Rampioni, G.; Leoni, L.; Venturi, V. The Pseudomonas putida Lon protease is involved in N-acyl homoserine lactone quorum sensing regulation (2007), BMC Microbiol., 7, 71.
[Choy 2007] Choy, J.S.; Aung, L.L.; Karzai, A.W. Lon protease degrades transfer-messenger RNA-tagged proteins (2007), J. Bacteriol., 189, 6564-6571.
[Omi 2008] Omi, S.; Nakata, R.; Okamura-Ikeda, K.; Konishi, H.; Taniguchi, H. Contribution of peroxisome-specific isoform of Lon protease in sorting PTS1 proteins to peroxisomes (2008), J. Biochem., 143, 649-660.
[Lee 2006b] Lee, I.; Berdis, A.J.; Suzuki, C.K. Recent developments in the mechanistic enzymology of the ATP-dependent Lon protease from Escherichia coli: highlights from kinetic studies (2006), Mol. Biosyst., 2, 477-483.
[Rotanova 2006] Rotanova, T.V.; Botos, I.; Melnikov, E.E.; Rasulova, F.; Gustchina, A.; Maurizi, M.R.; Wlodawer, A. Slicing a protease: structural features of the ATP-dependent Lon proteases gleaned from investigations of isolated domains (2006), Protein Sci., 15, 1815-1828.
[Tsilibaris 2006] Tsilibaris, V.; Maenhaut-Michel, G.; Van Melderen, L. Biological roles of the Lon ATP-dependent protease (2006), Res. Microbiol., 157, 701-713.
[Makhovskaya 2007] Makhovskaya, O.V.; Kozlov, S.; Botos, I.; Stepnov, A.A.; Andrianova, A.G.; Gushchina, A.E.; Wlodawer, A.; Melnikov, E.E.; Rotanova, T.V. Forms of LonB protease from Archaeoglobus fulgidus devoid of the transmembrane domain: the contribution of the quaternary structure to the regulation of enzyme proteolytic activity (2007), Russ. J. Bioorg. Chem., 33, 610-613.
[Mertova 2002] Mertova, J.; Almasiova, M.; Perecko, D.; Bilka, F.; Benesova, M.; Bezakova, L.; Psenak, M.; Kutejova, E. ATP-dependent Lon protease from maize mitochondria - comparison with the other Lon proteases (2002), Biologia, 57, 739-745.
[Gur 2008] Gur, E.; Sauer, R.T. Recognition of misfolded proteins by Lon, a AAA(+) protease (2008), Genes Dev., 22, 2267-2277.
[Lin 2009] Lin, Y.C.; Lee, H.C.; Wang, I.; Hsu, C.H.; Liao, J.H.; Lee, A.Y.; Chen, C.; Wu, S.H. DNA-binding specificity of the Lon protease alpha-domain from Brevibacillus thermoruber WR-249 (2009), Biochem. Biophys. Res. Commun., 388, 62-66.
[Thomas 2010] Thomas, J.; Fishovitz, J.; Lee, I. Utilization of positional isotope exchange experiments to evaluate reversibility of ATP hydrolysis catalyzed by Escherichia coli Lon protease (2010), Biochem. Cell Biol., 88, 119-128.
[Liao 2010] Liao, J.H.; Lin, Y.C.; Hsu, J.; Lee, A.Y.; Chen, T.A.; Hsu, C.H.; Chir, J.L.; Hua, K.F.; Wu, T.H.; Hong, L.J.; Yen, P.W.; Chiou, A.; Wu, S.H. Binding and cleavage of E. coli HUbeta by the E. coli Lon protease (2010), Biophys. J., 98, 129-137.
[Bayot 2010] Bayot, A.; Gareil, M.; Rogowska-Wrzesinska, A.; Roepstorff, P.; Friguet, B.; Bulteau, A.L. Identification of novel oxidized protein substrates and physiological partners of the mitochondrial ATP-dependent Lon-like protease Pim1 (2010), J. Biol. Chem., 285, 11445-11457.
[Ge 2009] Ge, Z.; Karzai, A.W. Co-evolution of multipartite interactions between an extended tmRNA tag and a robust Lon protease in Mycoplasma (2009), Mol. Microbiol., 74, 1083-1099.
[Coleman 2009] Coleman, J.L.; Katona, L.I.; Kuhlow, C.; Toledo, A.; Okan, N.A.; Tokarz, R.; Benach, J.L. Evidence that two ATP-dependent (Lon) proteases in Borrelia burgdorferi serve different functions (2009), PLoS Pathog., 5, e1000676.
[Gur 2009] Gur, E.; Sauer, R.T. Degrons in protein substrates program the speed and operating efficiency of the AAA+ Lon proteolytic machine (2009), Proc. Natl. Acad. Sci. USA, 106, 18503-18508.
[Fishovitz 2011] Fishovitz, J.; Li, M.; Frase, H.; Hudak, J.; Craig, S.; Ko, K.; Berdis, A.J.; Suzuki, C.K.; Lee, I. Active-site-directed chemical tools for profiling mitochondrial Lon protease (2011), ACS Chem. Biol., 6, 781-788.
[Langklotz 2011] Langklotz, S.; Narberhaus, F. The Escherichia coli replication inhibitor CspD is subject to growth-regulated degradation by the Lon protease (2011), Mol. Microbiol., 80, 1313-1325.
[Liao 2013] Liao, J.H.; Ihara, K.; Kuo, C.I.; Huang, K.F.; Wakatsuki, S.; Wu, S.H.; Chang, C.I. Structures of an ATP-independent Lon-like protease and its complexes with covalent inhibitors (2013), Acta Crystallogr. Sect. D, 69, 1395-1402.
[Li 2013] Li, J.K.; Liao, J.H.; Li, H.; Kuo, C.I.; Huang, K.F.; Yang, L.W.; Wu, S.H.; Chang, C.I. The N-terminal substrate-recognition domain of a LonC protease exhibits structural and functional similarity to cytosolic chaperones (2013), Acta Crystallogr. Sect. D, 69, 1789-1797.
[Smith 2012] Smith, M.; Schnellmann, R. Mitochondrial calpain 10 is degraded by Lon protease after oxidant injury (2012), Arch. Biochem. Biophys., 517, 144-152.
[Takeuchi 2014] Takeuchi, K.; Tsuchiya, W.; Noda, N.; Suzuki, R.; Yamazaki, T.; Haas, D. Lon protease negatively affects GacA protein stability and expression of the Gac/Rsm signal transduction pathway in Pseudomonas protegens (2014), Environ. Microbiol., 16, 2538-2549.
[Ambro 2014] Ambro, L.; Pevala, V.; Ondrovicova, G.; Bellova, J.; Kunova, N.; Kutejova, E.; Bauer, J. Mutations to a glycine loop in the catalytic site of human Lon changes its protease, peptidase and ATPase activities (2014), FEBS J., 281, 1784-1797.
[Redelberger 2013] Redelberger, D.; Genest, O.; Arabet, D.; Mejean, V.; Ilbert, M.; Iobbi-Nivol, C. Quality control of a molybdoenzyme by the Lon protease (2013), FEBS Lett., 587, 3935-3942.
[Cerletti 2015] Cerletti, M.; Paggi, R.A.; Guevara, C.R.; Poetsch, A.; De Castro, R.E. Global role of the membrane protease LonB in Archaea: Potential protease targets revealed by quantitative proteome analysis of a lonB mutant in Haloferax volcanii (2015), J. Proteomics, 121, 1-14.
[Vieux 2013] Vieux, E.F.; Wohlever, M.L.; Chen, J.Z.; Sauer, R.T.; Baker, T.A. Distinct quaternary structures of the AAA+ Lon protease control substrate degradation (2013), Proc. Natl. Acad. Sci. USA, 110, E2002-E2008.
[Gur 2012] Gur, E.; Vishkautzan, M.; Sauer, R. Protein unfolding and degradation by the AAA+ Lon protease (2012), Protein Sci., 21, 268-278.
[Andrianova 2014] Andrianova, A.; Kudzhaev, A.; Serova, O.; Dergousova, N.; Rotanova, T. Role of alpha-helical domains in functioning of ATP-dependent Lon protease of Escherichia coli (2014), Russ. J. Bioorg. Chem., 40, 620-627.
[Kudzhaev 2017] Kudzhaev, A.; Andrianova, A.; Dubovtseva, E.; Serova, O.; Rotanova, T. Role of the inserted alpha-helical domain in E. coli ATP-dependent lon protease function (2017), Acta Naturae, 9, 75-81 .
[Pei 2016] Pei, J.; Yan, J.; Jiang, Y. Characterization of the ATP-dependent Lon-like protease in Methanobrevibacter smithii (2016), Archaea, 2016, 5759765 .
[Pinti 2016] Pinti, M.; Gibellini, L.; Nasi, M.; De Biasi, S.; Bortolotti, C.A.; Iannone, A.; Cossarizza, A. Emerging role of Lon protease as a master regulator of mitochondrial functions (2016), Biochim. Biophys. Acta, 1857, 1300-1306 .
[Sepuri 2017] Sepuri, N.B.V.; Angireddy, R.; Srinivasan, S.; Guha, M.; Spear, J.; Lu, B.; Anandatheerthavarada, H.K.; Suzuki, C.K.; Avadhani, N.G. Mitochondrial LON protease-dependent degradation of cytochrome c oxidase subunits under hypoxia and myocardial ischemia (2017), Biochim. Biophys. Acta, 1858, 519-528 .
[Gimenez 2015] Gimenez, M.; Cerletti, M.; De Castro, R. Archaeal membrane-associated proteases Insights on Haloferax volcanii and other haloarchaea (2015), Front. Microbiol., 6, 39 .
[Fishovitz 2017] Fishovitz, J.; Sha, Z.; Chilakala, S.; Cheng, I.; Xu, Y.; Lee, I. Utilization of mechanistic enzymology to evaluate the significance of ADP binding to human Lon protease (2017), Front. Mol. Biosci., 4, 47 .
[Kudzhaev 2015] Kudzhaev, A.; Andrianova, A.; Serova, O.; Arkhipova, V.; Dubovtseva, E.; Rotanova, T. The effect of mutations in the inserted domain of ATP-dependent Lon protease from E. coli on the enzyme function (2015), Russ. J. Bioorg. Chem., 41, 518-524 .
[Spiridonova 2015] Spiridonova, V.; Kudzhaev, A.; Melnichuk, A.; Gainutdinov, A.; Andrianova, A.; Rotanova, T. Interaction of DNA aptamers with the ATP-dependent Lon protease from Escherichia coli (2015), Russ. J. Bioorg. Chem., 41, 626-630 .
[Kudzhaev 2018] Kudzhaev, A.; Dubovtseva, E.; Serova, O.; Andrianova, A.; Rotanova, T. Effect of the deletion of the (173-280) fragment of the inserted alpha-helical domain on the functional properties of ATP-dependent Lon protease from E. coli (2018), Russ. J. Bioorg. Chem., 44, 518-527 .
[Kunova 2017] Kunova, N.; Ondrovicova, G.; Bauer, J.A.; Bellova, J.; Ambro, L.; Martinakova, L.; Kotrasova, V.; Kutejova, E.; Pevala, V. The role of Lon-mediated proteolysis in the dynamics of mitochondrial nucleic acid-protein complexes (2017), Sci. Rep., 7, 631 .
[Sivertsson 2019] Sivertsson, E.M.; Jackson, S.E.; Itzhaki, L.S. The AAA+ protease ClpXP can easily degrade a 31 and a 52-knotted protein (2019), Sci. Rep., 9, 2421 .
[Su 2016] Su, S.C.; Lin, C.C.; Tai, H.C.; Chang, M.Y.; Ho, M.R.; Babu, C.S.; Liao, J.H.; Wu, S.H.; Chang, Y.C.; Lim, C.; Chang, C.I. Structural basis for the magnesium-dependent activation and hexamerization of the Lon AAA+ protease (2016), Structure, 24, 676-686 .